Caption: Trans-regulatory DEGs of LN-responsive lncRNAs in hormone signal transduction pathways. Schematic of three plant hormone signaling pathways: Auxin (from tryptophan metabolism) regulates cell enlargement/growth via the TIR1-AUX/IAA-ARF pathway; Abscisic acid (ABA, from carotenoid biosynthesis) mediates stomatal closure/seed dormancy through the PYR/PYL-PP2C-SnRK2-ABF cascade; Cytokinin (from zeatin biosynthesis) promotes cell division/shoot initiation via the CRE1-AHP-B-ARR-A-ARR module. Color intensity of heatmap corresponds to |log2FC| of the trans-targets (red: upregulation; blue: downregulation)
Paper: LncRNA-mediated early regulatory networks in sugar beet (Beta vulgaris L.) response to low nitrogen. Qing Bai, et al. BMC Genomics. 2025;26(NA). PMC12717752, F4
Pathway figure: Trans-regulatory DEGs of LN-responsive lncRNAs in hormone signal transduction pathways
